Organism: Homo sapiens
Source: UniProt tissue, tissue

Members (11):
APLN, CLU, CSN1S1, CSN2, CSN3, LALBA, LGALS3BP, LPL, LPO, PLAT, XDH

Category: Milk